Caption: Proposed integrative view of DYN/KOR system main effects and regulations. Dynorphin (DYN) is mainly released by stress and binds to KOR, which triggers its effects through two signaling pathways: the β-arrestin-2 pathway and the Gi protein signaling pathway. Some compounds can create an imbalance between these two main effects, such as estradiol at the molecular level that decrease β-arrestin-2 signaling and increase Gi protein signaling (), promoting analgesic effects and decreasing dysphoric effects. Similarly, G-protein biased KOR agonists tend to promote analgesia without dysphoric side effects (; ) KOR also mediate central and peripheral analgesia, by acting on primary sensory neurons, the spinal cord and the brainstem. In turn, dysphoric effects are potentially induced through a DA release decrease in the brain by inhibiting the VTA dopaminergic neurons and by an increased release of CRF and HPA axis activation. Stress-induced analgesia is KOR dependent in the case of inescapable stress. This may somehow be related to dissociative states, following an emotional shutdown, thought to involve KOR activation, increasing opioid dependent analgesia and producing alterations of mood and perception (). CRF, Corticotropin Releasing Factor; DA, dopamine; HPA axis, Hypothalamo-Pituitary-Adrenal axis; KOR, Kappa Opioid Receptor; VTA, ventral Tegmental Area.
Paper: Traumatic Stress-Induced Vulnerability to Addiction: Critical Role of the Dynorphin/Kappa Opioid Receptor System. Claire Leconte, et al. Front Pharmacol. 2022;13:856672. PMC9091501, F1
Pathway figure: Traumatic Stress-Induced Vulnerability to Addiction: Critical Role of the Dynorphin/Kappa Opioid Receptor System
